Organism: Mus musculus

Receptors in cell-cell communication lists:
Cd8a (T-cell surface glycoprotein CD8 alpha chain): listed by CellChatDB v2; MHC-I signalling; cell-cell contact; KEGG: mmu04514
Cd8b1: listed by CellChatDB v2; MHC-I signalling; cell-cell contact; KEGG: mmu04514

Ligand: H2-M10.1